Automatic matches of the figure's words to Homo sapiens gene names (unchecked): CASP2, CASP3, CASP4, CASP5, CASP12, CASP1, CASP7, CASP8, CASP14, CASP6, IL1B, IRF6, CASP9, CASP10, IL18

Caption: A schematic diagram of Pyroptosis pathways. Pyroptosis is initiated when DAMPs or PAMPs activate the inflammasomes. Activated inflammasomes can lead to the cleavage of caspase-1. The activated caspase-1 cleaves Gasdermin D (GSDMD), in turn to form the N-fragment of GSDMD and cell membrane pores, resulting in pyroptosis. Activated caspase-1 also promotes the maturation and secretion of IL-1β and IL-18, which is also an important molecular event during the pyroptosis procession. When LPS binds to the precursor of caspase-4/5/11, it can also cause pyroptosis. The other way to activate pyroptosis is caspase-3/ Gasdermin E (GSDME). Caspase-3 can be activated by mitochondrial and death receptor pathway. The activated caspase-3 then cleaves GSDME, to produce GSDME N-fragments, forming pores in the plasma membrane, causing cell swelling and pyroptosis. DAMPs, danger-associated molecular patterns; PAMPs, pathogen-associated molecular patterns; IL-1β/IL-18, interleukin-1β/interleukin-18; LPS, lipopolysaccharide.
Paper: Induction of Pyroptosis and Its Implications in Cancer Management. Yan-Yang Wang, et al. Front Oncol. 2019;9:971. PMC6775187, F1
Pathway figure: Schematic diagram of Pyroptosis pathways
